FAR/SIN/STRIPAK complex
Organism: Schizosaccharomyces pombe 972h-
Complex Portal accession: CPX-26508

Multisubunit protein phosphatase complex which acts as a negative inhibitor of the septation initiative network (SIN)-related Hippo pathway. The SIN is a signaling network consisting of a GTPase and a cascade of kinases assembled at the spindle pole body which promotes cytokinetic ring function and stability.

Gene Ontology: FAR/SIN/STRIPAK complex (GO:0090443); negative regulation of septation initiation signaling (GO:0031030); protein serine/threonine phosphatase activity (GO:0004722)

Components:
far11 (Factor arrest protein 11, UniProt O13665)
SPAC2C4.10c (Uncharacterized protein C2C4.10c, UniProt O14043)
SPBC3H7.13 (Uncharacterized protein C3H7.13, UniProt O74388)
SPBC1773.01 (Uncharacterized WD repeat-containing protein C1773.01, UniProt O94560)
SPAC22H10.04 (Putative serine/threonine-protein phosphatase C22H10.04, UniProt Q10298)
paa1 (Protein phosphatase PP2A regulatory subunit A, UniProt Q9UT08)

EC: 3.1.3.16
Rhea reactions: RHEA:20629, RHEA:47004
Evidence: biological system reconstruction evidence based on inference from background scientific knowledge used in manual assertion (ECO:0005547)
References: PMID 38865179, PMID 22119525